Drug: Corticotropin zinc hydroxide
KEGG drug D03593
Also called: Corticotropin-Zinc (TN)

## Efficacy
Diagnostic (adrenocortical insufficiency), Melanocortin receptor 2 agonist

## Targets
MC2R

## Pathways of the targets
Neuroactive ligand-receptor interaction (hsa04080)
Aldosterone synthesis and secretion (hsa04925)
Cortisol synthesis and secretion (hsa04927)

## Class
Hormonal agent
DG01629  Adrenocorticotropic hormone (ACTH)

## Classification
Anatomical Therapeutic Chemical (ATC) classification > H SYSTEMIC HORMONAL PREPARATIONS, EXCL. SEX HORMONES AND INSULINS > H01 PITUITARY AND HYPOTHALAMIC HORMONES AND ANALOGUES > H01A ANTERIOR PITUITARY LOBE HORMONES AND ANALOGUES > H01AA ACTH > H01AA01 Corticotropin
Drug groups > Hormonal agent > DG01629  Adrenocorticotropic hormone (ACTH) > DG00492  Corticotropin
Target-based classification of drugs > G Protein-coupled receptors > Rhodopsin family > Melanocortin > MC2R

## Comment
Glucocorticoid
Adrenocorticotropic hormone (ACTH)
ATC code: H01AA01
Chemical structure group: DG00492
Product (DG00492): D00146<US>

## Cross-references
CAS: 9050-75-3
PubChem: 17397705
